Platelet-Activating Factor Acetylhydrolase Expression in BRCA1 Mutant Ovarian Cancer as a Protective Factor and Potential Negative Regulator of the Wnt Signaling Pathway
Platelet-Activating Factor Acetylhydrolase Expression in BRCA1 Mutant Ovarian Cancer as a Protective Factor and Potential Negative Regulator of the Wnt Signaling Pathway. Yue Liao, et al. Biomedicines. 2021 Jul;9(7):706. PMC8301368, F8

Functional consequences of PAF-AH silencing. By PLA2G7 silencing, PAF-mediated signaling dominated. Binding to its Gq-coupled receptor PTAFR, PAF activated phosphorylation cascades, which often lead to oncogenic transformation, tumor growth, angiogenesis, and metastasis [,,,]. Activation of Src/FAK and their downstream targets PI3K and MMP2/MMP9 resulted in cancer cell proliferation and cancer invasion, respectively []. Proliferation and anti-apoptosis are induced via FAK/STAT []. GSK-3β is inactivated by AKT, leading to enhanced migration by Rac-1 activation and Rho-A inactivation and active Wnt signaling by stabilizing β-catenin [].

Candidate Homo sapiens genes, from OCR of the figure and alias matching: PTAFR, SRC, MMP9, MMP2, GSK3B, RHOA
